acetyl-CoA carboxytransferase
EC 2.1.3.15
Class: Transferases > Transferring one-carbon groups > Carboxy- and carbamoyltransferases
Systematic name: [biotin carboxyl-carrier protein]-N6-carboxybiotinyl-L-lysine:acetyl-CoA:carboxytransferase
Also called: accAD (gene names)

[Reaction]
- [biotin carboxyl-carrier protein]-N6-carboxybiotinyl-L-lysine + acetyl-CoA = [biotin carboxyl-carrier protein]-N6-biotinyl-L-lysine + malonyl-CoA

[Reactions in KEGG]
- Acetyl-CoA + Carboxybiotin-carboxyl-carrier protein <=> Malonyl-CoA + Holo-[carboxylase] (R04386)

[Substrates]
- [biotin carboxyl-carrier protein]-N6-carboxybiotinyl-L-lysine; acetyl-CoA

[Products]
- [biotin carboxyl-carrier protein]-N6-biotinyl-L-lysine; malonyl-CoA

[Comment]
- The enzyme catalyses the transfer of a carboxyl group carried on a biotinylated biotin carboxyl carrier protein (BCCP) to acetyl-CoA, forming malonyl-CoA. In some organisms this activity is part of a multi-domain polypeptide that includes the carrier protein and EC 6.3.4.14, biotin carboxylase (see EC 6.4.1.2, acetyl-CoA carboxylase). Some enzymes can also carboxylate propanonyl-CoA and butanoyl-CoA (cf. EC 6.4.1.3, propionyl-CoA carboxylase).

[Orthologs]
- acetyl-CoA/propionyl-CoA carboxylase (K18604)
- propionyl-CoA/long-chain acyl-CoA carboxylase carboxyl transferase subunit (accD5, K27094)
- acetyl-CoA carboxylase / biotin carboxylase 2 (ACACB, K01946): human ACACB
- acetyl-CoA/propionyl-CoA carboxylase (K15036)
- acetyl-CoA/propionyl-CoA carboxylase carboxyl transferase subunit (accD6, K18472)
- acetyl-CoA/propionyl-CoA carboxylase carboxyl transferase subunit (pccB, K19312)
- acetyl-CoA carboxylase carboxyl transferase subunit beta (accD, K01963): Arabidopsis accD; E. coli accD
- acetyl-CoA carboxylase carboxyl transferase subunit alpha (accA, K01962): Arabidopsis CAC3; E. coli accA
- propionyl-CoA carboxylase (K15052)
- acetyl-CoA carboxylase / biotin carboxylase 1 (ACACA, K11262): human ACACA, ACACB; budding yeast HFA1, ACC1; Arabidopsis ACC1, ACC2
- propionyl-CoA carboxylase beta subunit (PCCB, pccB, K01966): human PCCB

[History]
- EC 2.1.3.15 created 2017

[References]
- Bilder P et al. The structure of the carboxyltransferase component of acetyl-coA carboxylase reveals a zinc-binding motif unique to the bacterial enzyme. Biochemistry 45:1712-22 (2006) PMID:16460018
- Chuakrut S et al. Characterization of a bifunctional archaeal acyl coenzyme A carboxylase. J Bacteriol 185:938-47 (2003) PMID:12533469
